MRPS12 (SGD:S000005319)
Organism: Saccharomyces cerevisiae S288C
Type: Gene Ontology causal activity model

Annotated activities:
- MRPS12 acts in mitochondrial translation [sequence alignment: PMID 12392552]
- MRPS12 has structural constituent of ribosome [direct assay: PMID 28154081]
Other statements:
- MRPS12 (located in mitochondrion) [high throughput direct assay: PMID 16823961]
- MRPS12 (part of mitochondrial small ribosomal subunit) [direct assay: PMID 28154081]